Organism: Paracoccidioides brasiliensis (strain Pb18)

Sub-pathway: protein N(6)-(lipoyl)lysine from octanoyl-[acyl-carrier-protein]
Step 2 of 2: Lipoyl synthase, mitochondrial, gene PADG_06059, UniProt C1GFM3, EC 2.8.1.8
  [[Fe-S] cluster scaffold protein carrying a second [4Fe-4S](2+) cluster] + N(6)-octanoyl-L-lysyl-[protein] + 2 oxidized [2Fe-2S]-[ferredoxin] + 2 S-adenosyl-L-methionine + 4 H(+) = [[Fe-S] cluster scaffold protein] + N(6)-[(R)-dihydrolipoyl]-L-lysyl-[protein] + 4 Fe(3+) + 2 hydrogen sulfide + 2 5'-deoxyadenosine + 2 L-methionine + 2 reduced [2Fe-2S]-[ferredoxin] [RHEA:16585]
  Cofactors: [4Fe-4S] cluster
  Location: Mitochondrion
  Function: Catalyzes the radical-mediated insertion of two sulfur atoms into the C-6 and C-8 positions of the octanoyl moiety bound to the lipoyl domains of lipoate-dependent enzymes, thereby converting the octanoylated domains into lipoylated derivatives.
  Evidence for the pathway: by sequence model

Pathway: protein lipoylation via endogenous pathway (protein modification) in Paracoccidioides brasiliensis (strain Pb18).
